Ligand: Pcdha4b
Organism: Mus musculus

Receptors in cell-cell communication lists:
- Pcdha4 (Protocadherin alpha-4): listed by CellChatDB v2; PCDH signalling; cell-cell contact; PMID 35253643, 32694982
- Pcdha4b: listed by CellChatDB v2; PCDH signalling; cell-cell contact; PMID 35253643, 32694982